Organism: Mus musculus

Receptors in cell-cell communication lists:
- Fgfr1 (Fibroblast growth factor receptor 1): listed by Baccin 2020, Cain 2020, CellChatDB v2, CellTalkDB, ConnectomeDB2025, Ding 2016, LIANA mouse consensus, NicheNet v1, OmniPath ligrecextra, Skelly 2018; FGF signalling; secreted signaling; inferred from the human pair; stimulation; GrowthFactor; secreted ligand; curators' verdict: correct; PMID 4393358, 23403721, 16597617, 25772309, 10751172
- Fgfr2 (Fibroblast growth factor receptor 2): listed by Baccin 2020, Cain 2020, CellChatDB v2, CellTalkDB, ConnectomeDB2025, Ding 2016, LIANA mouse consensus, NicheNet v1, Skelly 2018; FGF signalling; secreted signaling; inferred from the human pair; GrowthFactor; secreted ligand; curators' verdict: correct; PMID 4393358, 16093398, 16597617, 10751172
- Fgfr3 (Fibroblast growth factor receptor 3): listed by Baccin 2020, Cain 2020, CellChatDB v2, CellTalkDB, ConnectomeDB2025, Ding 2016, LIANA mouse consensus, NicheNet v1, Skelly 2018; FGF signalling; secreted signaling; GrowthFactor; secreted ligand; curators' verdict: correct; PMID 4393358, 16597617, 16093398, 15781473
- Fgfr4 (Fibroblast growth factor receptor 4): listed by Baccin 2020, Cain 2020, CellChatDB v2, CellTalkDB, ConnectomeDB2025, LIANA mouse consensus, NicheNet v1, Skelly 2018, Yuzwa 2016; FGF signalling; secreted signaling; inferred from the human pair; GrowthFactor; secreted ligand; curators' verdict: correct; PMID 4393358, 16597617, 10751172
- A0A0J9YUX1: listed by OmniPath ligrecextra; stimulation; PMID 15781473, 25772309, 10751172, 16597617
- A0A0R4IZY3: listed by OmniPath ligrecextra; stimulation; PMID 25772309, 10751172, 16597617
- E9QK53: listed by OmniPath ligrecextra; stimulation; PMID 25772309, 8663044, 10751172, 23331499, 16597617
- Glg1 (Golgi apparatus protein 1): listed by ConnectomeDB2025; PMID 20023171
- Pik3cb (Phosphatidylinositol 4,5-bisphosphate 3-kinase catalytic subunit beta isoform): listed by NicheNet v1; predicted

Ligand: Fgf18
Protein name: Fibroblast growth factor 18